Organism: Homo sapiens
Category: Metabolite Pathway / Drug Action

Description:
Diltiazem is a benzothiazepine calcium channel blocker (CCB) or antagonist, the only drug of this class in clinical use. There are at least five different types of calcium channels in Homo sapiens: L-, N-, P/Q-, R- and T-type. CCBs target L-type calcium channels, the major channel in muscle cells that mediates contraction. Diltiazem is thought to primarily block L-type calcium channels in their open state. It is one of only two clinically used CCBs that are cardioselective. Diltiazem and verapamil, the other cardioselective CCB, shows greater activity against cardiac calcium channels than those of the peripheral vasculature. Other CCBs, such as nifedipine and amlodipine, have little to no effect on cardiac cells (cardiac myocytes and cells of the SA and AV nodes). Due to its cardioselective properties, diltiazem may be used to treat arrhythmias (e.g. atrial fibrillation, atrial flutter and paroxysmal supraventrucular tachycardia) as well as hypertension. The first part of this pathway depicts the pharmacological action of diltiazem on cardiac myocytes and peripheral arterioles and coronary arteries. Diltiazem decreases cardiac myocyte contractility by inhibiting the influx of calcium ions. Calcium ions entering the cell through L-type calcium channels bind to calmodulin. Calcium-bound calmodulin then binds to and activates myosin light chain kinase (MLCK). Activated MLCK catalyzes the phosphorylation of the regulatory light chain subunit of myosin, a key step in muscle contraction. Signal amplification is achieved by calcium-induced calcium release from the sarcoplasmic reticulum through ryanodine receptors. Inhibition of the initial influx of calcium decreases the contractile activity of cardiac myocytes and results in an overall decreased force of contraction by the heart. Diltiazem affects smooth muscle contraction and subsequent vasoconstriction in peripheral arterioles and coronary arteries by the same mechanism. Decreased cardiac contractility and vasodilation lower blood pressure. The second part of this pathway illustrates the effect of calcium channel antagonism on the cardiac action potentials. Contractile activity of cardiac myocytes is elicited via action potentials mediated by a number of ion channel proteins. During rest, or diastole, cells maintain a negative membrane potential; i.e. the inside of the cell is negatively charged relative to the cellsŠ—È extracellular environment. Membrane ion pumps, such as the sodium-potassium ATPase and sodium-calcium exchanger (NCX), maintain low intracellular sodium (5 mM) and calcium (100 nM) concentrations and high intracellular potassium (140 mM) concentrations. Conversely, extracellular concentrations of sodium (140 mM) and calcium (1.8 mM) are relatively high and extracellular potassium concentrations are low (5 mM). At rest, the cardiac cell membrane is impermeable to sodium and calcium ions, but is permeable to potassium ions via inward rectifier potassium channels (I-K1), which allow an outward flow of potassium ions down their concentration gradient. The positive outflow of potassium ions aids in maintaining the negative intracellular electric potential. When cells reach a critical threshold potential, voltage-gated sodium channels (I-Na) open and the rapid influx of positive sodium ions into the cell occurs as the ions travel down their electrochemical gradient. This is known as the rapid depolarization or upstroke phase of the cardiac action potential. Sodium channels then close and rapidly activated potassium channels such as the voltage-gated transient outward delayed rectifying potassium channel (I-Kto) and the voltage-gated ultra rapid delayed rectifying potassium channel (I-Kur) open. These events make up the early repolarization phase during which potassium ions flow out of the cell and sodium ions are continually pumped out. During the next phase, known as the plateau phase, calcium L-type channels (I-CaL) open and the resulting influx of calcium ions roughly balances the outward flow of potassium channels. During the final repolarization phase, the voltage-gated rapid (I-Kr) and slow (I-Ks) delayed rectifying potassium channels open increasing the outflow of potassium ions and repolarizing the cell. The extra sodium and calcium ions that entered the cell during the action potential are extruded via sodium-potassium ATPases and NCX and intra- and extracellular ion concentrations are restored. In specialized pacemaker cells, gradual depolarization to threshold occurs via funny channels (I-f). Blocking L-type calcium channels decreases conduction and increases the refractory period. DiltiazemŠ—Ès effects on pacemaker cells enable its use as a rate-controlling agent in atrial fibrillation.

Steps:
1. Transport: 3 Sodium [Extracellular Space] + Calcium [Cytosol] => Calcium [Extracellular Space] + 3 Sodium [Cytosol]; transporter: Sodium/calcium exchanger 1 (SLC8A1)
2. Transport: Potassium [Cytosol] => Potassium [Extracellular Space]; transporter: Potassium channel subfamily K member 1 (KCNK1), ATP-sensitive inward rectifier potassium channel (IKATP) (KCNJ8, ABCC8, KCNJ11, ABCC9), Voltage-gated rapid delayed rectifying potassium channel (IKr) (KCNE2, KCNH2, ALG10B), Inward rectifier potassium channel (IK1) (KCNJ2, KCNJ4), Voltage-gated slow delayed rectifying potassium channel (IK5) (KCNQ1, KCNE1), Voltage-gated ultra rapid delayed rectifying potassium channel (DLG1, KCNA5), Voltage-gated rapidly activating transient outward delayed rectifying potassium channel (IKto) (KCNIP2, KCND3), Acetylcholine-activated potassium channel (IKACh) (KCNJ5, KCNJ3)
3. Transport: Sodium [Extracellular Space] + Potassium [Cytosol] => Sodium [Cytosol] + Potassium [Extracellular Space]; transporter: Potassium/sodium hyperpolarization-activated cyclic nucleotide-gated channel 4 (HCN4)
4. Transport: 3 Sodium [Cytosol] + 2 Potassium [Extracellular Space] => 3 Sodium [Extracellular Space] + 2 Potassium [Cytosol]; transporter: Sodium/potassium ATPase (ATP1B2, ATP1A1, ATP1B1, FXYD2, ATP1A4, ATP1A2, ATP1B3, ATP1A3)
5. Transport: Sodium [Extracellular Space] => Sodium [Cytosol]; transporter: Voltage-gated sodium channel (INa) (SCN5A, SNTB1, SNTB2, SNTA1)
6. Transport: Calcium [Extracellular Space] => Calcium [Cytosol]; transporter: Voltage-gated T-type calcium channel (ICaT) (CACNA1G, CACNA1H), Voltage-depenent L-type calcium channel (CACNA2D2, CACNB1, CACNA1C)
7. Transport: Calcium [Cytosol] => Calcium [sarcoplasmic reticulum]; transporter: Ryanodine receptor 2 (RYR2)
8. Adenosine triphosphate [Cardiomyocyte, Cytosol] + Water [Cardiomyocyte, Cytosol] + Calcium [Cardiomyocyte, Cytosol] => Adenosine diphosphate [Cardiomyocyte, Cytosol] + Phosphate [Cardiomyocyte, Cytosol] + Calcium [Cardiomyocyte, sarcoplasmic reticulum]; enzyme: Sarcoplasmic/endoplasmic reticulum calcium ATPase 2 (ATP2A2) in sarcoplasmic reticulum; EC 3.6.3.8
9. Troponin + Calcium => Calcium_Troponin; in Cytoplasm

Regulation:
Inhibition (-): Diltiazem inhibition of Voltage-dependent L-type calcium channel; Diltiazem [Extracellular Space]; Voltage-depenent L-type calcium channel (CACNA2D2, CACNA1C, CACNB1) [Cell Membrane]
Activation (+): cAMP-dependent protein kinase catalytic subunit alpha (PRKACA) [Cytosol]; cAMP-dependent protein kinase type I-alpha regulatory subunit (PRKAR1A) [Cytosol]; G-protein signalling cascade; Beta-1 adrenergic receptor (ADRB1) [Cell Membrane]
Activation (+): cAMP-dependent protein kinase catalytic subunit alpha (PRKACA) [Cytosol]; cAMP-dependent protein kinase catalytic subunit alpha activates Voltage-depenent L-type calcium channel; Voltage-depenent L-type calcium channel (CACNA2D2, CACNA1C, CACNB1) [Cell Membrane]
Activation (+): cAMP-dependent protein kinase catalytic subunit alpha (PRKACA) [Cytosol]; cAMP-dependent protein kinase catalytic subunit alpha activates Ryanodine receptor 2; Ryanodine receptor 2 (RYR2) [sarcoplasmic reticulum]
Activation (+): Calcium [Cytosol]; Calcium activates Ryanodine receptor 2; Ryanodine receptor 2 (RYR2) [sarcoplasmic reticulum]
Activation (+): G-protein signalling cascade; Muscarinic acetylcholine receptor M2 (CHRM2) [Cell Membrane]; Acetylcholine-activated potassium channel (IKACh) (KCNJ5, KCNJ3)
Inhibition (-): Cardiac phospholamban inhibits Sarcoplasmic/endoplasmic reticulum calcium ATPase 2; Sarcoplasmic/endoplasmic reticulum calcium ATPase 2 (ATP2A2); Cardiac phospholamban (PLN) [sarcoplasmic reticulum]
[Calcium:Troponin] activates (+) Tropomyosin (TPM1, TPM2)

Linked pathways:
Diltiazem inhibition of Voltage-dependent L-type calcium channel; Muscle Contraction via Tropomyosin; G-protein signalling cascade; Cardiac phospholamban inhibits Sarcoplasmic/endoplasmic reticulum calcium ATPase 2; cAMP-dependent protein kinase catalytic subunit alpha activates Voltage-depenent L-type calcium channel; cAMP-dependent protein kinase catalytic subunit alpha activates Ryanodine receptor 2; Calcium activates Ryanodine receptor 2

Proteins:
Sodium/potassium-transporting ATPase subunit alpha-3 (ATP1A3, P13637); Ryanodine receptor 2 (RYR2, Q92736); ATP-binding cassette sub-family C member 8 (ABCC8, Q09428); Sodium channel protein type 5 subunit alpha (SCN5A, Q14524); ATPase, (Na+)/K+ transporting, beta 4 polypeptide (B7ZKV8); Sodium/potassium-transporting ATPase subunit gamma (FXYD2, P54710); Beta-1-syntrophin (SNTB1, Q13884); Troponin; ATP-binding cassette sub-family C member 9 (ABCC9, O60706); Sodium/potassium-transporting ATPase subunit beta-3 (ATP1B3, P54709); Potassium voltage-gated channel subfamily A member 5 (KCNA5, P22460); Disks large homolog 1 (DLG1, Q12959); Sarcoplasmic/endoplasmic reticulum calcium ATPase 2 (ATP2A2, P16615); Sodium/calcium exchanger 1 (SLC8A1, P32418); Inward rectifier potassium channel 2 (KCNJ2, P63252); Muscarinic acetylcholine receptor M2 (CHRM2, P08172); cAMP-dependent protein kinase catalytic subunit alpha (PRKACA, P17612); Sodium/potassium-transporting ATPase subunit beta-1 (ATP1B1, P05026); Sodium/potassium-transporting ATPase subunit beta-2 (ATP1B2, P14415); Voltage-dependent L-type calcium channel subunit alpha-1C (CACNA1C, Q13936); Potassium voltage-gated channel subfamily H member 2 (KCNH2, Q12809); Beta-2-syntrophin (SNTB2, Q13425); Alpha-1-syntrophin (SNTA1, Q13424); Potassium voltage-gated channel subfamily KQT member 1 (KCNQ1, P51787); Sodium/potassium-transporting ATPase subunit alpha-4 (ATP1A4, Q13733); Cardiac phospholamban (PLN, P26678); Potassium/sodium hyperpolarization-activated cyclic nucleotide-gated channel 4 (HCN4, Q9Y3Q4); Sodium/potassium-transporting ATPase subunit alpha-1 (ATP1A1, P05023); Voltage-dependent calcium channel subunit alpha-2/delta-2 (CACNA2D2, Q9NY47); Voltage-dependent T-type calcium channel subunit alpha-1G (CACNA1G, O43497); ATP-sensitive inward rectifier potassium channel 11 (KCNJ11, Q14654); Voltage-dependent T-type calcium channel subunit alpha-1H (CACNA1H, O95180); Voltage-dependent L-type calcium channel subunit beta-1 (CACNB1, Q02641); Beta-1 adrenergic receptor (ADRB1, P08588); cAMP-dependent protein kinase type I-alpha regulatory subunit (PRKAR1A, P10644); Potassium voltage-gated channel subfamily E member 1 (KCNE1, P15382); Kv channel-interacting protein 2 (KCNIP2, Q9NS61); Potassium voltage-gated channel subfamily E member 2 (KCNE2, Q9Y6J6); G protein-activated inward rectifier potassium channel 1 (KCNJ3, P48549); G protein-activated inward rectifier potassium channel 4 (KCNJ5, P48544); Inward rectifier potassium channel 4 (KCNJ4, P48050); Potassium voltage-gated channel subfamily D member 3 (KCND3, Q9UK17); Potassium channel subfamily K member 1 (KCNK1, O00180); Sodium/potassium-transporting ATPase subunit alpha-2 (ATP1A2, P50993); ATP-sensitive inward rectifier potassium channel 8 (KCNJ8, Q15842); Putative Dol-P-Glc:Glc(2)Man(9)GlcNAc(2)-PP-Dol alpha-1,2-glucosyltransferase (ALG10B, Q5I7T1); Tropomyosin beta chain (TPM2, P07951); Tropomyosin alpha-1 chain (TPM1, P09493)

Metabolites:
Adenosine diphosphate; Adenosine triphosphate; Calcium; Diltiazem; Phosphate; Potassium; Sodium; Water

References:
PMID 17139288, PMID 1316612, PMID 8392192, PMID 7959794, PMID 9880589, PMID 10766861, PMID 10762351

Pathway: Diltiazem Action Pathway (SMP0000359, PW000386)